L-leucine biosynthesis in Pasteurella multocida (strain Pm70)

Class: Amino-acid biosynthesis

Sub-pathway: L-leucine from 3-methyl-2-oxobutanoate
Step 1 of 4: 2-isopropylmalate synthase, gene leuA (PM1962), UniProt Q9CJN5, EC 2.3.3.13
  3-methyl-2-oxobutanoate + acetyl-CoA + H2O = (2S)-2-isopropylmalate + CoA + H(+) [RHEA:21524]
  Cofactors: Mn(2+)
  Location: Cytoplasm
  Function: Catalyzes the condensation of the acetyl group of acetyl-CoA with 3-methyl-2-oxobutanoate (2-ketoisovalerate) to form 3-carboxy-3-hydroxy-4-methylpentanoate (2-isopropylmalate).
  Evidence for the pathway: by sequence model
Step 2 of 4: 3-isopropylmalate dehydratase large subunit, gene leuC (PM1960), UniProt Q9CJN7, EC 4.2.1.33
  (2R,3S)-3-isopropylmalate = (2S)-2-isopropylmalate [RHEA:32287]
  Cofactors: [4Fe-4S] cluster
  Function: Catalyzes the isomerization between 2-isopropylmalate and 3-isopropylmalate, via the formation of 2-isopropylmaleate.
  Evidence for the pathway: by sequence model
Step 2 of 4: 3-isopropylmalate dehydratase small subunit, gene leuD (PM1959), UniProt Q9CJN8, EC 4.2.1.33
  (2R,3S)-3-isopropylmalate = (2S)-2-isopropylmalate [RHEA:32287]
  Function: Catalyzes the isomerization between 2-isopropylmalate and 3-isopropylmalate, via the formation of 2-isopropylmaleate.
  Evidence for the pathway: by sequence model
Step 3 of 4: 3-isopropylmalate dehydrogenase, gene leuB (PM1961), UniProt Q9CJN6, EC 1.1.1.85
  (2R,3S)-3-isopropylmalate + NAD(+) = 4-methyl-2-oxopentanoate + CO2 + NADH [RHEA:32271]
  Cofactors: Mg(2+), Mn(2+)
  Location: Cytoplasm
  Function: Catalyzes the oxidation of 3-carboxy-2-hydroxy-4-methylpentanoate (3-isopropylmalate) to 3-carboxy-4-methyl-2-oxopentanoate. The product decarboxylates to 4-methyl-2 oxopentanoate.
  Evidence for the pathway: by sequence model
